EC 3.2.1.21: beta-glucosidase (BRENDA) (part 24 of 32)
Reaction: Hydrolysis of terminal, non-reducing beta-D-glucosyl residues with release of beta-D-glucose

Protein in Erinnyis ello: studied in [Santos 1985]
Natural substrates and products in Erinnyis ello: 4-O-beta-D-galactopyranosyl-D-glucose + H2O -> beta-D-galactose + D-glucose (lactose) [Santos 1985]; 4-O-beta-D-glucopyranosyl-D-glucose + H2O -> beta-D-glucose + D-glucose (cellobiose) [Santos 1985]
Substrates and products in Erinnyis ello: (2-hydroxymethylphenyl)-beta-D-glucopyranoside + H2O -> 2-hydroxymethylphenol + beta-D-glucose (salicin) [Santos 1985]; 2-nitrophenyl beta-D-galactopyranoside + H2O -> 2-nitrophenol + beta-D-galactopyranose [Santos 1985]; 2-nitrophenyl beta-D-glucopyranoside + H2O -> 2-nitrophenol + D-glucopyranose (retention of configuration) [Santos 1985]; 4-nitrophenyl beta-D-fucoside + H2O -> 4-nitrophenol + beta-D-fucose [Santos 1985]; 4-nitrophenyl beta-D-galactoside + H2O -> 4-nitrophenol + beta-D-galactose [Santos 1985]; 4-nitrophenyl beta-D-glucopyranoside + H2O -> 4-nitrophenol + D-glucopyranose [Santos 1985]; 4-nitrophenyl beta-D-xylopyranoside + H2O -> 4-nitrophenol + beta-D-xylose [Santos 1985]; cellobiose + H2O -> 2 beta-D-glucose [Santos 1985]
Inhibitors (-) in Erinnyis ello: D-glucono-1,5-lactone (competitive inhibition, Ki: 0.00085 mM) [Santos 1985]; gamma-galactonolactone (competitive inhibition, Ki: 0.16 mM) [Santos 1985]; Tris (competitive inhibition, Ki: 0.54 mM) [Santos 1985]
KM in Erinnyis ello: 0.18 mM for 4-nitrophenyl-beta-D-glucopyranoside [Santos 1985]; 0.33 mM for 4-nitrophenyl-beta-D-galactopyranoside [Santos 1985]; 0.33 mM for 4-nitrophenyl-beta-D-fucoside [Santos 1985]; 0.63 mM for 2-Nitrophenyl-beta-D-glucopyranoside [Santos 1985]; 1 mM for 4-nitrophenyl-beta-D-xyloside [Santos 1985]; 2 mM for cellobiose [Santos 1985]; 6.3 mM for Salicin [Santos 1985]; 7.4 mM for 2-nitrophenyl-beta-D-galactopyranoside [Santos 1985]; 17 mM for lactose [Santos 1985]
Source tissue in Erinnyis ello: midgut (from larvae) [Santos 1985]
Molecular weight in Erinnyis ello: 129000 Da (density gradient centrifugation, isoelectric focusing) [Santos 1985]
pH optimum in Erinnyis ello: 6.5 [Santos 1985]
pH stability in Erinnyis ello: 6.5 (stable for 2 h at 15-40°C) [Santos 1985]
Thermal stability in Erinnyis ello: 53 °C (inactivation above) [Santos 1985]

Protein in Rhynchophorus palmarum: studied in [Yapi Assoi Yapi 2009]
Substrates and products in Rhynchophorus palmarum: 2-phenylethanol + cellobiose -> ? (beta-glucosidase is capable of catalyzing transglycosylation reactions) [Yapi Assoi Yapi 2009]; 4-nitrophenyl beta-D-galactoside + H2O -> 4-nitrophenol + beta-D-galactose [Yapi Assoi Yapi 2009]; 4-nitrophenyl beta-D-glucoside + H2O -> 4-nitrophenol + beta-D-glucose [Yapi Assoi Yapi 2009]; cellobiose + H2O -> 2 beta-D-glucose [Yapi Assoi Yapi 2009]; cellodextrin + H2O -> ? [Yapi Assoi Yapi 2009]; beta-glucosidase requires strictly beta-gluco configuration for activity, it cleaves glucose-glucose beta-(1-4) linkages better than beta-(1-2), and beta-(1-6) linkages [Yapi Assoi Yapi 2009]
Inhibitors (-) in Rhynchophorus palmarum: 4-chloromercuribenzoic acid (56.34% inhibitory effect at 1 mM) [Yapi Assoi Yapi 2009]; 5,5'-dithio-bis(2-nitrobenzoic acid) (8.67% inhibitory effect at 1 mM) [Yapi Assoi Yapi 2009]; Cu2+ (13.64% inhibitory effect at 1 mM) [Yapi Assoi Yapi 2009]; Fe3+ (71.97% inhibitory effect at 1 mM) [Yapi Assoi Yapi 2009]; the enzyme is not affected by Ba2+, Mg2+, Mn2+, Sr2+, and Ca2+ [Yapi Assoi Yapi 2009]; Zn2+ (67.06% inhibitory effect at 1 mM) [Yapi Assoi Yapi 2009]
kcat/KM in Rhynchophorus palmarum: 134.9 mM-1 s-1 for cellobiose (in 100 mM acetate buffer, pH 5.0, at 37°C) [Yapi Assoi Yapi 2009]; 240.5 mM-1 s-1 for 4-nitrophenyl-beta-D-glucoside (in 100 mM acetate buffer, pH 5.0, at 37°C) [Yapi Assoi Yapi 2009]
Specific activity in Rhynchophorus palmarum: 0.69 µmol/min/mg (crude extract, at 37°C) [Yapi Assoi Yapi 2009]; 25.1 µmol/min/mg (after 36.38fold purification, at 37°C) [Yapi Assoi Yapi 2009]
Source tissue in Rhynchophorus palmarum: digestive fluid [Yapi Assoi Yapi 2009]
Subunits in Rhynchophorus palmarum: monomer (1 * 58000, SDS-PAGE) [Yapi Assoi Yapi 2009]
Molecular weight in Rhynchophorus palmarum: 58000 Da (1 * 58000, SDS-PAGE) [Yapi Assoi Yapi 2009]; 60000 Da (gel filtration) [Yapi Assoi Yapi 2009]
pH optimum in Rhynchophorus palmarum: 5 (pH-optimum for hydrolysis reactions) [Yapi Assoi Yapi 2009]; 6.6 (pH-optimum for transglucosylation reactions) [Yapi Assoi Yapi 2009]
pH range in Rhynchophorus palmarum: 5.6-7 (maximum transglucosylation pH range) [Yapi Assoi Yapi 2009]
Temperature optimum in Rhynchophorus palmarum: 55 °C [Yapi Assoi Yapi 2009]
pH stability in Rhynchophorus palmarum: 5-6 (the enzyme is stable from pH 5.0-6.0 for 120 min at 37°C) [Yapi Assoi Yapi 2009]
Thermal stability in Rhynchophorus palmarum: 37-55 °C (the purified beta-glucosidase is stable for 100 min at 37°C, but unstable at 55°C with half-life of 20 min, complete loss of activity occurs after 120 min at 55°C) [Yapi Assoi Yapi 2009]
Purification in Rhynchophorus palmarum: DEAE Sepharose column chromatography, ammonium sulfate precipitation, Sephacryl S-100 gel filtration, and phenyl-Sepharose column chromatography [Yapi Assoi Yapi 2009]

Protein in Coprinopsis cinerea: CC1G_08724 (A8NIX3) [Zhang 2016]
Substrates and products in Coprinopsis cinerea: 2 laminaribiose -> D-glucose + laminaritriose [Zhang 2016]; 4-nitrophenyl beta-D-glucopyranoside + H2O -> 4-nitrophenol + D-glucopyranose [Zhang 2016]; cellobiose + H2O -> 2 D-glucose [Zhang 2016]; gentiobiose + H2O -> D-glucose [Zhang 2016]; laminaribiose + H2O -> 2 D-glucose [Zhang 2016]; laminaritetraose + 3 H2O -> 4 D-glucose [Zhang 2016]; laminaritriose + 2 H2O -> 3 D-glucose [Zhang 2016]; the enzyme does not degrade beta-glucans with modified ends, whereas it hydrolyzes various beta-glucans with free ends and related oligosaccharides with beta-1,3-, beta-1,4- or beta-1,6-linkages. It shows glycosyltransferase activity, preferably transfering 1 glucose residue from the donor oligosaccharides to the acceptor oligosaccharides, yielding laminario-(n1) oligosaccharides and laminario-(n+1) oligosaccharides [Zhang 2016]
Metals and ions in Coprinopsis cinerea: Fe2+ (5 mM, 110% of initial activity) [Zhang 2016]
Inhibitors (-) in Coprinopsis cinerea: EDTA (5 mM, 40% inhibition) [Zhang 2016]
KM in Coprinopsis cinerea: 2 mM for 4-nitrophenyl beta-D-glucopyranoside (pH not specified in the publication, temperature not specified in the publication) [Zhang 2016]
Specific activity in Coprinopsis cinerea: 117 µmol/min/mg (substrate laminaritriose, pH not specified in the publication, temperature not specified in the publication) [Zhang 2016]; 129 µmol/min/mg (substrate laminaritetraose, pH not specified in the publication, temperature not specified in the publication) [Zhang 2016]; 175 µmol/min/mg (substrate cellobiose, pH not specified in the publication, temperature not specified in the publication) [Zhang 2016]; 212 µmol/min/mg (substrate laminaribiose, pH not specified in the publication, temperature not specified in the publication) [Zhang 2016]; 268 µmol/min/mg (substrate gentiobiose, pH not specified in the publication, temperature not specified in the publication) [Zhang 2016]
Function in Coprinopsis cinerea: physiological function (enzyme causes a decrease in the molecular size of stipe wall beta-glucan by removing glucose and is more highly expressed in the elongating apical stipe than in non-elongating basal regions) [Zhang 2016]
Localisation in Coprinopsis cinerea: extracellular [Zhang 2016]
Source tissue in Coprinopsis cinerea: stipe (stipe cell wall, enzyme is more highly expressed in the elongating apical stipe than in non-elongating basal regions) [Zhang 2016]
Post-translational modification in Coprinopsis cinerea: glycoprotein [Zhang 2016]
Subunits in Coprinopsis cinerea: heterotrimer (1 * 165200, plus 1 * 87900, plus 1 * 56800, SDS-PAGE) [Zhang 2016]
Molecular weight in Coprinopsis cinerea: 302200 Da (PAGE) [Zhang 2016]
pH optimum in Coprinopsis cinerea: 5 [Zhang 2016]
Temperature optimum in Coprinopsis cinerea: 60 °C [Zhang 2016]
pH stability in Coprinopsis cinerea: 4-9 (stable for 30 min) [Zhang 2016]
Thermal stability in Coprinopsis cinerea: 70 °C (30 min, 70% loss of activity) [Zhang 2016]
Names used in Coprinopsis cinerea: CC1G_08724 [Zhang 2016]

Protein in Eubacterium sp.: studied in [Yang 1995]
Natural substrates and products in Eubacterium sp.: 4-O-beta-D-glucopyranosyl-D-glucose + H2O -> beta-D-glucose + D-glucose (cellobiose) [Yang 1995]
Substrates and products in Eubacterium sp.: (2-hydroxymethylphenyl)-beta-D-glucopyranoside + H2O -> 2-hydroxymethylphenol + beta-D-glucose (salicin) [Yang 1995]; (R)-alpha-[(6-O-beta-D-glucopyranosyl-beta-D-glucopyranosyl)oxy]benzeneacetonitrile + H2O -> HCN + ? (amygdalin) [Yang 1995]; 4-nitrophenyl beta-D-glucopyranoside + H2O -> 4-nitrophenol + D-glucopyranose [Yang 1995]; cellobiose + H2O -> 2 beta-D-glucose [Yang 1995]; esculin + H2O -> beta-D-glucose + 6,7-dihydroxycoumarin [Yang 1995]; geniposide + H2O -> ? [Yang 1995]
Inhibitors (-) in Eubacterium sp.: 5,5'-dithiobis(2-nitrobenzoic acid) (complete inhibition at 0.2 mM) [Yang 1995]; Cu2+ (strong inhibition at 0.1 mM) [Yang 1995]; nojirimycin bisulfite (strong inhibition at 0.012 mM) [Yang 1995]; p-chloromercuribenzene sulfonic acid (complete inhibition at 0.02 mM) [Yang 1995]; p-chloromercuribenzoic acid (strong inhibition at 0.1 mM) [Yang 1995]; Zn2+ (slight inhibition at 1 mM) [Yang 1995]
KM in Eubacterium sp.: 0.068 mM for geniposide [Yang 1995]; 0.1 mM for 4-nitrophenyl-beta-D-glucopyranoside [Yang 1995]; 0.21 mM for esculin [Yang 1995]; 0.22 mM for Salicin [Yang 1995]; 0.91 mM for cellobiose [Yang 1995]; 2.9 mM for amygdalin [Yang 1995]
Specific activity in Eubacterium sp.: 24.7 µmol/min/mg (for 4-nitrophenyl-beta-D-glucopyranoside) [Yang 1995]
Localisation in Eubacterium sp.: intracellular [Yang 1995]
Source tissue in Eubacterium sp.: cell culture [Yang 1995]
Subunits in Eubacterium sp.: monomer (1 * 90000, SDS-PAGE) [Yang 1995]
Molecular weight in Eubacterium sp.: 90000 Da (gel filtration) [Yang 1995]
pH optimum in Eubacterium sp.: 6 [Yang 1995]
Purification in Eubacterium sp.: to homogeneity, chromatography steps [Yang 1995]

Protein in Penicillium citrinum: studied in [Singhania 2013, Ng 2010]
Natural substrates and products in Penicillium citrinum: rice bran + H2O -> ? [Singhania 2013]
Substrates and products in Penicillium citrinum: 4-nitrophenyl beta-D-glucopyranoside + H2O -> 4-nitrophenol + D-glucopyranose [Singhania 2013]; 4-nitrophenyl beta-D-glucopyranoside + H2O -> 4-nitrophenol + D-glucose [Ng 2010]; cellobiose + H2O -> 2 D-glucose [Ng 2010]
Inhibitors (-) in Penicillium citrinum: 4-nitrophenyl beta-D-glucopyranoside [Singhania 2013]; Cu2+ (10 mM, 33% residual activity) [Ng 2010]; D-glucose (product inhibition, competitive) [Ng 2010]; not inhibitory: EDTA, dithiothreitol [Ng 2010]; Zn2+ (10 mM, 78% residual activity) [Ng 2010]
Ki in Penicillium citrinum: 17.9 mM for 4-nitrophenyl beta-D-glucopyranoside (pH and temperature not specified in the publication) [Singhania 2013]; 8.3 mM for D-glucose (substrate cellobiose, pH 5.0, 55°C) [Ng 2010]; 17.6 mM for D-glucose (substrate 4-nitrophenyl beta-D-glucopyranoside, pH 5.0, 55°C) [Ng 2010]
KM in Penicillium citrinum: 1.2 mM for 4-nitrophenyl beta-D-glucopyranoside (pH and temperature not specified in the publication) [Singhania 2013]; 1.2 mM for 4-nitrophenyl beta-D-glucopyranoside (pH 5.0, 55°C) [Ng 2010]; 32.2 mM for cellobiose (pH 5.0, 55°C) [Ng 2010]
Expression in Penicillium citrinum: rice bran-based solid-state fermentation of Penicillium citrinum YS40-5 leads to a high yield of beta-glucosidase [Ng 2010]
pH optimum in Penicillium citrinum: 5 [Ng 2010]
Temperature optimum in Penicillium citrinum: 70 °C [Ng 2010]
Temperature range in Penicillium citrinum: 45-75 °C (more than 80% of maximum activity) [Ng 2010]
pH stability in Penicillium citrinum: 1-10 [Ng 2010]
Thermal stability in Penicillium citrinum: 58 °C (half-life 2 h) [Ng 2010]
Storage in Penicillium citrinum: 22°C, 4 weeks, more than 95% residual activity [Ng 2010]
Application in Penicillium citrinum: industry (beta-glucosidase is a key enzyme involved in sugar-enzyme platform for fuel ethanol production from lignocellulosic biomass) [Singhania 2013]; degradation (a 3.43fold synergistic effect by combining with Trichoderma reesei cellulases is observed) [Ng 2010]
Names used in Penicillium citrinum: beta-D-glucoside glucohydrolase [Singhania 2013]; Bgl [Singhania 2013]

Protein in Hordeum vulgare: studied in [Leah 1995]
Natural substrates and products in Hordeum vulgare: 2-O-beta-D-glucopyranosyl-D-glucopyranose + H2O -> beta-D-glucose + D-glucose (sophorose) [Leah 1995]; 2-O-beta-D-glucopyranosyl-D-glucopyranose + H2O -> beta-D-glucose + D-glucose (specific for beta-1,2-, -1,3- or -1,4-hydrolysis) [Leah 1995]; 3-O-beta-D-glucopyranosyl-D-glucopyranose + H2O -> beta-D-glucose + D-glucose (laminaribiose) [Leah 1995]; 4-O-beta-D-glucopyranosyl-D-glucose + H2O -> beta-D-glucose + D-glucose (cellobiose) [Leah 1995]; 4-O-beta-D-glucopyranosyl-D-glucose + H2O -> beta-D-glucose + D-glucose (complete hydrolsis of barley endosperm cell wall through synergistic action of endo(1-3,1-4)-beta-glucanase and beta-glucosidase) [Leah 1995]; cellopentaose + 4 H2O -> 5 D-glucose [Leah 1995]; cellotetraose + 3 H2O -> 4 D-glucose [Leah 1995]; cellotriose + 2 H2O -> 3 D-glucose [Leah 1995]
Substrates and products in Hordeum vulgare: (2-hydroxymethylphenyl)-beta-D-glucopyranoside + H2O -> 2-hydroxymethylphenol + beta-D-glucose (low activity) [Leah 1995]; (2-hydroxymethylphenyl)-beta-D-glucopyranoside + H2O -> 2-hydroxymethylphenol + beta-D-glucose (salicin) [Leah 1995]; 4-nitrophenyl beta-D-glucopyranoside + H2O -> 4-nitrophenol + D-glucopyranose [Leah 1995]; 4-nitrophenyl beta-D-mannopyranoside + H2O -> 4-nitrophenol + beta-D-mannopyranose [Leah 1995]; cellobiose + H2O -> 2 beta-D-glucose [Leah 1995]; laminaribiose + H2O -> 2 beta-D-glucose [Leah 1995]; salicylic acid-beta-D-glucoside + H2O -> beta-D-glucose + salicylate (low activity) [Leah 1995]
KM in Hordeum vulgare: 3 mM for laminaribiose [Leah 1995]; 4.5 mM for cellobiose [Leah 1995]; 6.3 mM for sophorose [Leah 1995]
Source tissue in Hordeum vulgare: seed (3 isoforms) [Leah 1995]
Molecular weight in Hordeum vulgare: 60000 Da (SDS-PAGE) [Leah 1995]
pH optimum in Hordeum vulgare: 5 [Leah 1995]
pH range in Hordeum vulgare: 4.3-6.5 (more than 80% of activity within) [Leah 1995]
Temperature optimum in Hordeum vulgare: 60 °C [Leah 1995]
Thermal stability in Hordeum vulgare: 50 °C (half life: 6 min) [Leah 1995]
Purification in Hordeum vulgare: to homogeneity, 2step chromatography [Leah 1995]

Protein in Volvariella volvacea: Q9C3Z9 [Li 2005b]
Substrates and products in Volvariella volvacea: 4-nitrophenyl alpha-D-xylopyranoside + H2O -> 4-nitrophenol + D-xylose [Li 2005b]; 4-nitrophenyl beta-D-cellobioside + H2O -> ? [Li 2005b]; 4-nitrophenyl beta-D-glucopyranoside + H2O -> 4-nitrophenol + beta-D-glucose [Li 2005b]; cellobiose + H2O -> beta-D-glucose + beta-D-glucose [Li 2005b]; no activity with oat spelt xylan, 4-nitrophenyl-alpha-D-arabinofuranoside, and 4-nitrophenyl-beta-D-xylanopyranoside [Li 2005b]
Metals and ions in Volvariella volvacea: the enzyme is unaffected by Mn2+, Mg2+, and Co2+ [Li 2005b]
Activators (+) in Volvariella volvacea: the enzyme is unaffected by EDTA and Tween 20 [Li 2005b]; Triton X-100 [Li 2005b]
Inhibitors (-) in Volvariella volvacea: Cu2+ (complete inhibition) [Li 2005b]; Hg2+ (complete inhibition) [Li 2005b]; the enzyme is unaffected by EDTA and Tween 20 [Li 2005b]; Ni2+ [Li 2005b]; SDS (complete inhibition) [Li 2005b]; Zn2+ [Li 2005b]
KM in Volvariella volvacea: 0.2 mM for 4-nitrophenyl beta-D-glucoside (pH 6.4, 50°C, recombinant enzyme) [Li 2005b]
Specific activity in Volvariella volvacea: 96 µmol/min/mg (purified recombinant enzyme) [Li 2005b]
Subunits in Volvariella volvacea: tetramer (4 * 97000, recombinant enzyme, SDS-PAGE) [Li 2005b]
Molecular weight in Volvariella volvacea: 97000 Da (4 * 97000, recombinant enzyme, SDS-PAGE) [Li 2005b]; 380000 Da (recombinant enzyme, gel filtration) [Li 2005b]
pH optimum in Volvariella volvacea: 6.4 [Li 2005b]
Temperature optimum in Volvariella volvacea: 50 °C [Li 2005b]
pH stability in Volvariella volvacea: 5.6-8 (stable, purified recombinant enzyme) [Li 2005b]
Thermal stability in Volvariella volvacea: 45 °C (purified recombinant enzyme, half-life 1 h) [Li 2005b]
Cloning in Volvariella volvacea: overexpression in Escherichia coli [Li 2005b]
Purification in Volvariella volvacea: recombinant enzyme 16fold to homogeneity by ion exchange chromatography and gel filtration [Li 2005b]

Protein in Melanocarpus sp.: thermophilic fungus [Kaur 2007]
Substrates and products in Melanocarpus sp.: 4-nitrophenyl beta-D-cellobioside + 2 H2O -> 4-nitrophenol + 2 beta-D-glucose (low activity) [Kaur 2007]; 4-nitrophenyl beta-D-glucopyranoside + H2O -> 4-nitrophenol + beta-D-glucose [Kaur 2007]; the enzyme exhibits transglycosylation activity with methanol as acceptor [Kaur 2007]
Metals and ions in Melanocarpus sp.: Ca2+ (activates) [Kaur 2007]; K+ (activates) [Kaur 2007]; Mg2+ (activates) [Kaur 2007]; Na+ (activates) [Kaur 2007]; Zn2+ (activates) [Kaur 2007]
Activators (+) in Melanocarpus sp.: 2-mercaptoethanol [Kaur 2007]; DTT [Kaur 2007]; ethanol [Kaur 2007]; methanol [Kaur 2007]
Inhibitors (-) in Melanocarpus sp.: Cu2+ [Kaur 2007]
KM in Melanocarpus sp.: 3.3 mM for 4-nitrophenyl-beta-D-glucopyranoside (pH 6.0, 60°C) [Kaur 2007]
kcat in Melanocarpus sp.: 66.67 s-1 for 4-nitrophenyl-beta-D-glucopyranoside (pH 6.0, 60°C) [Kaur 2007]
Subunits in Melanocarpus sp.: monomer (1 * 92000, SDS-PAGE) [Kaur 2007]
Molecular weight in Melanocarpus sp.: 92000 Da (1 * 92000, SDS-PAGE) [Kaur 2007]; 102000 Da (gel filtration) [Kaur 2007]
pH optimum in Melanocarpus sp.: 6 [Kaur 2007]
Temperature optimum in Melanocarpus sp.: 60 °C [Kaur 2007]
Temperature range in Melanocarpus sp.: 25-65 °C [Kaur 2007]
pI in Melanocarpus sp.: 4.1 [Kaur 2007]
pH stability in Melanocarpus sp.: 5-6 (purified enzyme, stable) [Kaur 2007]
Thermal stability in Melanocarpus sp.: 50 °C (purified enzyme, stable) [Kaur 2007]
Purification in Melanocarpus sp.: native enzyme to homogeneity [Kaur 2007]

Protein in Aspergillus sp.: studied in [Qi 2009]; aff. fumigatus, GenBank Accession: HQ631021 [Shrestha 2015]
Substrates and products in Aspergillus sp.: 4-nitrophenyl beta-D-glucopyranoside + H2O -> 4-nitrophenol + D-glucopyranose [Shrestha 2015]
Metals and ions in Aspergillus sp.: Ca2+ (activates) [Qi 2009]; Fe2+ (activates) [Qi 2009]; K+ (activates) [Qi 2009]; Mg2+ (activates) [Qi 2009]; Mn2+ (activates) [Qi 2009]
Inhibitors (-) in Aspergillus sp.: Ag+ (strong inhibitor) [Qi 2009]; Ba2+ (slight inhibition) [Qi 2009]; Cu2+ (slight inhibition) [Qi 2009]; EDTA (slight inhibition) [Qi 2009]; fumarate (slight inhibition) [Qi 2009]; Hg2+ (strong inhibitor) [Qi 2009]; Ni2+ (slight inhibition) [Qi 2009]; Zn2+ (slight inhibition) [Qi 2009]
Specific activity in Aspergillus sp.: 118 µmol/min/mg (37°C, pH 5.0, release of 4-nitrophenol from 4-nitrophenyl beta-D-glucopyranoside, activity in crude-cell-free fungal extracts collected from fungal cultures on Miscanthus cell walls after 1 week) [Shrestha 2015]; 122 µmol/min/mg (37°C, pH 5.0, release of 4-nitrophenol from 4-nitrophenyl beta-D-glucopyranoside, activity in crude-cell-free fungal extracts collected from fungal cultures on Miscanthus cell walls after 8 weeks) [Shrestha 2015]; 151 µmol/min/mg (37°C, pH 5.0, release of 4-nitrophenol from 4-nitrophenyl beta-D-glucopyranoside, activity in crude-cell-free fungal extracts collected from fungal cultures on Miscanthus cell walls after 4 weeks) [Shrestha 2015]; 185 µmol/min/mg (37°C, pH 5.0, release of 4-nitrophenol from 4-nitrophenyl beta-D-glucopyranoside, activity in crude-cell-free fungal extracts collected from fungal cultures on Miscanthus cell walls after 2 weeks) [Shrestha 2015]
Localisation in Aspergillus sp.: extracellular [Shrestha 2015]
pH optimum in Aspergillus sp.: 5-5.5 [Qi 2009]; 5 (assay at) [Shrestha 2015]
pH range in Aspergillus sp.: 3.5-10 [Qi 2009]
Temperature optimum in Aspergillus sp.: 37 °C (assay at) [Shrestha 2015]
Thermal stability in Aspergillus sp.: 60-85 °C (the enzyme is sensitive to heat, activity is decreasing slowly between 60 and 80°C, and significantly at 85°C) [Qi 2009]

Protein in Talaromyces purpureogenus: C9E9M9 [Jeya 2010]
Substrates and products in Talaromyces purpureogenus: 2-nitrophenyl beta-D-mannopyranoside + H2O -> 2-nitrophenol + D-mannopyranose (0.7% activity compared to 4-nitrophenyl-beta-D-mannopyranoside) [Jeya 2010]; 4-nitrophenyl beta-D-cellobioside + H2O -> 4-nitrophenol + cellobiose (11.6% activity compared to 4-nitrophenyl-beta-D-glucopyranoside) [Jeya 2010]; 4-nitrophenyl beta-D-galactopyranoside + H2O -> 4-nitrophenol + beta-D-galactopyranose (8.4% activity compared to 4-nitrophenyl-beta-D-glucopyranoside) [Jeya 2010]; 4-nitrophenyl beta-D-glucopyranoside + H2O -> 4-nitrophenol + D-glucopyranose (100% activity) [Jeya 2010]; Avicel + H2O -> beta-D-glucose + ? (0.9% activity compared to 4-nitrophenyl-beta-D-glucopyranoside) [Jeya 2010]; cellobiose + H2O -> 2 beta-D-glucose (49.4% activity compared to 4-nitrophenyl-beta-D-glucopyranoside) [Jeya 2010]; cellopentaose + 4 H2O -> 5 D-glucose (7.8% activity compared to 4-nitrophenyl-beta-D-glucopyranoside) [Jeya 2010]; cellotetraose + 3 H2O -> 4 D-glucose (11% activity compared to 4-nitrophenyl-beta-D-glucopyranoside) [Jeya 2010]; cellotriose + 2 H2O -> 3 D-glucose (12.7% activity compared to 4-nitrophenyl-beta-D-glucopyranoside) [Jeya 2010]; no activity towards 4-nitrophenyl-alpha-D-galactopyranoside, carboxymethylcellulose, and xylan (2% w/v) [Jeya 2010]
Inhibitors (-) in Talaromyces purpureogenus: D-glucose (competitive inhibition) [Jeya 2010]
Ki in Talaromyces purpureogenus: 21.5 mM for D-glucose [Jeya 2010]
KM in Talaromyces purpureogenus: 5.1 mM for 4-nitrophenyl-beta-D-glucopyranoside (in 100 mM sodium acetate buffer, pH 5.0, at 65°C) [Jeya 2010]
Post-translational modification in Talaromyces purpureogenus: glycoprotein [Jeya 2010]
Subunits in Talaromyces purpureogenus: monomer (1 * 110000, SDS-PAGE) [Jeya 2010]
Molecular weight in Talaromyces purpureogenus: 89620 Da (calculated from amino acid sequence) [Jeya 2010]; 110000 Da (SDS-PAGE) [Jeya 2010]
pH optimum in Talaromyces purpureogenus: 5 [Jeya 2010]
pH range in Talaromyces purpureogenus: 4-6 [Jeya 2010]
Temperature optimum in Talaromyces purpureogenus: 65 °C [Jeya 2010]
Temperature range in Talaromyces purpureogenus: 50-70 °C [Jeya 2010]
pH stability in Talaromyces purpureogenus: 3-7 (no activity at pH 3.0 and 7.0, about 20% activity at pH 4.0, about 40% activity at pH 6.0) [Jeya 2010]
Thermal stability in Talaromyces purpureogenus: 40-80 °C (the purified enzyme shows a half-life of 10 h at 65°C, about 20% activity at 40°C, about 60% activity at 50°C, about 90% activity at 60°C, about 80% activity at 70°C, less than 20% activity at 80°C) [Jeya 2010]
Purification in Talaromyces purpureogenus: DEAE Sepharose column chromatography, MonoQ column chromatography, and hydroxyapatite column chromatography [Jeya 2010]
Names used in Talaromyces purpureogenus: Bgl [Jeya 2010]

Protein in Galleria mellonella: greater wax moth [Kara 2014]
Substrates and products in Galleria mellonella: 2-nitrophenyl beta-D-galactopyranoside + H2O -> 2-nitrophenol + beta-D-galactopyranose (35% activity compared to 4-nitrophenyl beta-D-glucopyranoside) [Kara 2014]; 2-nitrophenyl beta-D-glucopyranoside + H2O -> 2-nitrophenol + beta-D-glucose (109% activity compared to 4-nitrophenyl beta-D-glucopyranoside) [Kara 2014]; 4-nitrophenyl 1-thio-beta-D-glucopyranoside + H2O -> 4-nitrophenol + 1-thio-beta-D-glucopyranoside (1% activity compared to 4-nitrophenyl beta-D-glucopyranoside) [Kara 2014]; 4-nitrophenyl beta-D-fucopyranoside + H2O -> 4-nitrophenol + beta-D-fucopyranose (455% activity compared to 4-nitrophenyl beta-D-glucopyranoside) [Kara 2014]; 4-nitrophenyl beta-D-galactopyranoside + H2O -> 4-nitrophenol + beta-D-galactopyranose (41% activity compared to 4-nitrophenyl beta-D-glucopyranoside) [Kara 2014]; 4-nitrophenyl beta-D-glucopyranoside + H2O -> 4-nitrophenol + D-glucopyranose (100% activity) [Kara 2014]
Inhibitors (-) in Galleria mellonella: beta-gluconolactone (competitive inhibition) [Kara 2014]; D-glucose (high tolerance towards D-glucose inhibition with 4-nitrophenyl beta-D-glucopyranoside as substrate) [Kara 2014]; delta-gluconolactone [Kara 2014]
Ki in Galleria mellonella: 0.021 mM for delta-gluconolactone (in 50 mM sodium acetate, pH 5.5, at 37°C) [Kara 2014]
IC50 in Galleria mellonella: 0.27 mM for delta-gluconolactone (in 50 mM sodium acetate, pH 5.5, at 37°C) [Kara 2014]; 213.1 mM for D-glucose (in 50 mM sodium acetate, pH 5.5, at 37°C) [Kara 2014]
KM in Galleria mellonella: 0.37 mM for 4-nitrophenyl beta-D-glucopyranoside (in 50 mM sodium acetate, pH 5.5, at 37°C) [Kara 2014]; 1.9 mM for 2-nitrophenyl beta-D-glucopyranoside (in 50 mM sodium acetate, pH 5.5, at 37°C) [Kara 2014]
Specific activity in Galleria mellonella: 0.42 µmol/min/mg (crude extract, in 50 mM sodium acetate, pH 5.5, at 37°C) [Kara 2014]; 24.36 µmol/min/mg (after 57.5fold purification, in 50 mM sodium acetate, pH 5.5, at 37°C) [Kara 2014]
Source tissue in Galleria mellonella: larva [Kara 2014]
Subunits in Galleria mellonella: x * 42000, SDS-PAGE [Kara 2014]
Molecular weight in Galleria mellonella: 42000 Da (x * 42000, SDS-PAGE) [Kara 2014]
pH optimum in Galleria mellonella: 5.5 [Kara 2014]
pH range in Galleria mellonella: 3-6.5 (more than 50% activity between pH 3.0 and 6.5) [Kara 2014]
Temperature optimum in Galleria mellonella: 42 °C [Kara 2014]
Temperature range in Galleria mellonella: 30-50 °C (more than 50% activity between 30 and 50°C) [Kara 2014]
Purification in Galleria mellonella: ammonium sulfate precipitation and Sepharose-4B-L-tyrosine-1-naphthylamine column chromatography [Kara 2014]
Names used in Galleria mellonella: beta-D-glucoside glucohydrolase [Kara 2014]

Protein in Prunus armeniaca: studied in [Uenal 2017, Bhalla 2017]
Substrates and products in Prunus armeniaca: 4-nitrophenyl beta-D-glucopyranoside + H2O -> 4-nitrophenol + D-glucose [Uenal 2017]; 4-nitrophenyl beta-D-glucopyranoside + H2O -> 4-nitrophenol + beta-D-glucose [Bhalla 2017]; amygdalin + 2 H2O -> 2 D-glucose + mandelonitrile [Bhalla 2017]; cellobiose + H2O -> 2 D-glucose [Bhalla 2017]
Inhibitors (-) in Prunus armeniaca: Ca2+ (1 mM, 19-35% inhibition of isoform A, 14-35% inhibition of isoform B) [Uenal 2017]; D-glucose (1%, 17-26% inhibition of isoform A, 10-22% inhibition of isoform B) [Uenal 2017]; ethanol (10%, 16-24% inhibition of isoform A, 10-29% inhibition of isoform B) [Uenal 2017]
KM in Prunus armeniaca: 1.1 mM for 4-nitrophenyl beta-D-glucopyranoside (isoform B, pH 5.0, 50°C) [Uenal 2017]; 2.4 mM for 4-nitrophenyl beta-D-glucopyranoside (isoform A, pH 5.0, 50°C) [Uenal 2017]; 0.158 mM for cellobiose (pH 6.0, 35°C) [Bhalla 2017]
kcat in Prunus armeniaca: 144.8 s-1 for cellobiose (pH 6.0, 35°C) [Bhalla 2017]
kcat/KM in Prunus armeniaca: 917.4 mM-1 s-1 for cellobiose (pH 6.0, 35°C) [Bhalla 2017]
Specific activity in Prunus armeniaca: 281 µmol/min/mg (pH 6.0, 35°C) [Bhalla 2017]
Subunits in Prunus armeniaca: x * 64000, isoform A, x * 47000, isoform B, SDS-PAGE [Uenal 2017]; monomer (1 * 66000, SDS-PAGE) [Bhalla 2017]
Molecular weight in Prunus armeniaca: 66000 Da (PAGE) [Bhalla 2017]
pH optimum in Prunus armeniaca: 5 (both isoform A and B) [Uenal 2017]; 6 [Bhalla 2017]
Temperature optimum in Prunus armeniaca: 50 °C (isoform A) [Uenal 2017]; 55-60 °C (isoform B) [Uenal 2017]; 35 °C [Bhalla 2017]
Thermal stability in Prunus armeniaca: 35 °C (half-life 12.7 h) [Bhalla 2017]
Organic solvents in Prunus armeniaca: Ethanol (10%, 16-24% inhibition of isoform A, 10-29% inhibition of isoform B) [Uenal 2017]
Purification in Prunus armeniaca: isoform A and B [Uenal 2017]; purification from meal [Bhalla 2017]

Protein in Lenzites trabea: studied in [Herr 1978]
Natural substrates and products in Lenzites trabea: 4-O-beta-D-glucopyranosyl-D-glucose + H2O -> beta-D-glucose + D-glucose (cellobiose) [Herr 1978]; cellopentaose + 4 H2O -> 5 D-glucose [Herr 1978]; cellotetraose + 3 H2O -> 4 D-glucose [Herr 1978]; cellotriose + 2 H2O -> 3 D-glucose [Herr 1978]
Substrates and products in Lenzites trabea: 2-nitrophenyl beta-D-xylopyranoside + H2O -> 2-nitrophenol + beta-D-xylopyranose [Herr 1978]; 4-nitrophenyl beta-cellobioside + 2 H2O -> 4-nitrophenol + 2 beta-D-glucose [Herr 1978]; 4-nitrophenyl beta-D-fucopyranoside + H2O -> 4-nitrophenol + beta-D-fucopyranose [Herr 1978]; 4-nitrophenyl beta-D-glucopyranoside + H2O -> 4-nitrophenol + D-glucopyranose [Herr 1978]; 4-nitrophenyl beta-D-xylopyranoside + H2O -> 4-nitrophenol + beta-D-xylopyranose [Herr 1978]; cellobiose + H2O -> 2 beta-D-glucose [Herr 1978]
Inhibitors (-) in Lenzites trabea: beta-D-glucose (non-competitive inhibition, Ki: 2.7 mM) [Herr 1978]
KM in Lenzites trabea: 0.04 mM for 4-nitrophenyl-beta-D-cellobioside [Herr 1978]; 0.41 mM for 4-nitrophenyl-beta-D-glucopyranoside [Herr 1978]; 0.69 mM for 2-nitrophenyl-beta-D-xylopyranoside [Herr 1978]; 1.64 mM for cellobiose [Herr 1978]; 3.22 mM for 4-nitrophenyl beta-D-fucopyranoside [Herr 1978]; 3.32 mM for 4-nitrophenyl beta-D-xylopyranoside [Herr 1978]
Specific activity in Lenzites trabea: 8500 µmol/min/mg [Herr 1978]
Localisation in Lenzites trabea: extracellular [Herr 1978]
Source tissue in Lenzites trabea: cell culture [Herr 1978]
Molecular weight in Lenzites trabea: 320000 Da (gel filtration) [Herr 1978]
pH optimum in Lenzites trabea: 4.5 [Herr 1978]
Temperature optimum in Lenzites trabea: 75 °C [Herr 1978]
Purification in Lenzites trabea: to homogeneity, chromatography techniques [Herr 1978]

References:
[Yang 1995] Yang, L.; Akao, T.; Kobashi, K. Purification and characterization of a geniposide-hydrolyzing beta-glucosidase from Eubacterium sp. A-44, a strict anaerobe from human feces (1995), Biol. Pharm. Bull., 18, 1175-1178.
[Leah 1995] Leah, R.; Kigel, J.; Svendson, I.; Mundy, J. Biochemical and molecular characterization of a barley seed beta-glucosidase (1995), J. Biol. Chem., 270, 15789-15797.
[Santos 1985] Santos, C.D.; Terra, W.R. Physical properties, substrate specificities and a probable mechanism for a beta-D-glucosidase (cellobiase) from midgut cells of the cassava hornworm (Erinnyis ello) (1985), Biochim. Biophys. Acta, 831, 179-185.
[Herr 1978] Herr, D.; Baumer, F.; Dellweg, H. Purification and properties of an extracellular beta-glucosidase from Lenzites trabea (1978), Eur. J. Appl. Microbiol. Biotechnol., 5, 29-36.
[Li 2005b] Li, X.; Pei, J.; Wu, G.; Shao, W. Expression, purification and characterization of a recombinant beta-glucosidase from Volvariella volvacea (2005), Biotechnol. Lett., 27, 1369-1373.
[Kaur 2007] Kaur, J.; Chadha, B.S.; Kumar, B.A.; Kaur, G.S.; Saini, H.S. Purification and characterization of beta-glucosidase from Melanocarpus sp. MTCC 3922 (2007), Electron. J. Biotechnol., 10, 260-270.
[Qi 2009] Qi, B.; Wang, L.; Liu, X. Purification and characterization of beta-glucosidase from newly isolated Aspergillus sp. MT-0204 (2009), Afr. J. Biotechnol., 8, 2367-2374.
[Jeya 2010] Jeya, M.; Joo, A.R.; Lee, K.M.; Tiwari, M.K.; Lee, K.M.; Kim, S.H.; Lee, J.K. Characterization of beta-glucosidase from a strain of Penicillium purpurogenum KJS506 (2010), Appl. Microbiol. Biotechnol., 86, 1473-1484.
[Yapi Assoi Yapi 2009] Yapi Assoi Yapi, D.; Gnakri, D.; Lamine Niamke, S.; Patrice Kouame, L. Purification and biochemical characterization of a specific beta-glucosidase from the digestive fluid of larvae of the palm weevil, Rhynchophorus palmarum (2009), J. Insect Sci., 9, 4-4.
[Kara 2014] Kara, H.E.; Turan, Y.; Er, A.; Acar, M.; Tuemay, S.; Sinan, S. Purification and characterization of beta-glucosidase from greater wax moth Galleria mellonella L. (Lepidoptera: Pyralidae) (2014), Arch. Insect Biochem. Physiol., 86, 209-219.
[Singhania 2013] Singhania, R.R.; Patel, A.K.; Sukumaran, R.K.; Larroche, C.; Pandey, A. Role and significance of beta-glucosidases in the hydrolysis of cellulose for bioethanol production (2013), Biores. Technol., 127, 500-507.
[Shrestha 2015] Shrestha, P.; Ibanez, A.B.; Bauer, S.; Glassman, S.I.; Szaro, T.M.; Bruns, T.D.; Taylor, J,W. Fungi isolated from Miscanthus and sugarcane: biomass conversion, fungal enzymes, and hydrolysis of plant cell wall polymers (2015), Biotechnol. Biofuels, 8, 38.
[Ng 2010] Ng, I.; Li, C.; Chan, S.; Chir, J.; Chen, P.; Tong, C.; Yu, S.; Ho, T. High-level production of a thermoacidophilic beta-glucosidase from Penicillium citrinum YS40-5 by solid-state fermentation with rice bran (2010), Biores. Technol., 101, 1310-1317 .
[Zhang 2016] Zhang, W.; Kang, L.; Yang, M.; Zhou, Y.; Wang, J.; Liu, Z.; Yuan, S. Purification, characterization and function analysis of an extracellular beta-glucosidase from elongating stipe cell walls in Coprinopsis cinerea (2016), FEMS Microbiol. Lett., 363, fnw078 .
[Uenal 2017] Uenal, M.; Sener, A. Biochemical properties of beta-glucosidase from Turkish Hacihaliloglu apricot (Prunus armenica L.) as affected by harvest year (2017), LWT-Food Sci. Technol., 79, 190-196 .
[Bhalla 2017] Bhalla, T.; Asif, M.; Smita, K. Purification and characterization of cyanogenic beta-glucosidase from wild apricot (Prunus armeniaca L.) (2017), Process Biochem., 58, 320-325 .